Compound: 4-Hydroxy-2-oxo-heptanedioate
KEGG compound C05601
Also called: 4-Hydroxy-2-ketopimelate; 4-Hydroxy-2-oxoheptanedioic acid; 4-Hydroxy-2-oxoheptanedioate

## Properties
  Formula: C7H10O6
  Exact mass: 190.0477
  Mol weight: 190.15

## Reactions
  4-Hydroxy-2-oxo-heptanedioate <=> Succinate semialdehyde + Pyruvate (R01645, EC 4.1.2.52)
  2-Oxohept-3-enedioate + H2O <=> 4-Hydroxy-2-oxo-heptanedioate (R04131, EC 4.2.1.-)
  2-Hydroxyhepta-2,4-dienedioate + H2O <=> 4-Hydroxy-2-oxo-heptanedioate (R04895, EC 4.2.1.-)

## Classification
  Lipids > FA  Fatty acyls > FA01 Fatty Acids and Conjugates > FA0106 Oxo fatty acids
  Lipids > FA  Fatty acyls > FA01 Fatty Acids and Conjugates > FA0117 Dicarboxylic acids

## Cross-references
  PubChem: 7924
  LIPIDMAPS: LMFA01170052
  NIKKAJI: J2.371.917G
